Diphthine synthase (gene DPH5, UniProt Q5E982, BMDBP00399)

Organism: Bos taurus
Type: enzyme
EC: 2.1.1.314
General function: Translation, ribosomal structure and biogenesis
Specific function: S-adenosyl-L-methionine-dependent methyltransferase that catalyzes four methylations of the modified target histidine residue in translation elongation factor 2 (EF-2), to form an intermediate called diphthine methyl ester. The four successive methylation reactions represent the second step of diphthamide biosynthesis.

Associated metabolites:
S-Adenosylhomocysteine; S-Adenosylmethionine

Pathways:
Peptidyl-diphthamide biosynthesis; Protein modification